Relations of Homo sapiens GAPDH in KEGG, through Pathway Commons
These relations were computed from reaction records, so a cited paper may support only one of the underlying steps.

GAPDH catalyses a step that follows the step catalysed by DERA [PMID 183598, 2793178, 3170585, 7144574, 10714828, 18910716 and 2 more].
GAPDH catalyses a step that precedes the step catalysed by DERA; PGM2L1 [PMID 183598, 2793178, 3170585, 7144574, 10714828, 17804405 and 3 more].